CIN and MSI signaling pathways in colorectal epithelial cancer: A modified cartoon from KEGG depicts known activated pathways in colorectal epithelial cells
Riok1, A Novel Potential Target in MSI-High p53 Mutant Colorectal Cancer Cells. Sharon Shechter, et al. Molecules. 2023 Jun;28(11). PMC10254355, F4

CIN and MSI signaling pathways in colorectal epithelial cancer: A modified cartoon from KEGG depicts known activated pathways in colorectal epithelial cells. Cyan rectangles are known anticancer-targeted genes. The pink/yellow sun symbols represent newly identified kinases in the context of MSI-high p53 Mut cell lines that could serve as an SL partner. The sun is located next to the pathway that it belongs to. MSI-only pathways are highlighted in red and MSI-high p53 Mut-specific pathways are in black

Possible Homo sapiens genes, matched automatically to the figure's text: TBK1, APC, CTNNB1, CCND1, RIOK1, BAD, CHUK, SMAD2, SMAD3, SMAD4, BAX, TGFBR1, EGFR, MTOR, POLK
